Organism: Homo sapiens

Subunits
Sorting nexin-1 (SNX1, UniProt Q13596). Involved in several stages of intracellular trafficking. Interacts with membranes containing phosphatidylinositol 3-phosphate (PtdIns(3P)) or phosphatidylinositol 3,5-bisphosphate (PtdIns(3,5)P2) (PubMed:12198132). Acts in part as component of the retromer membrane-deforming SNX-BAR subcomplex. The SNX-BAR retromer mediates retrograde transport of cargo proteins from endosomes to the trans-Golgi network (TGN) and is involved in endosome-to-plasma membrane transport for cargo protein recycling. The SNX-BAR subcomplex functions to deform the donor membrane into a tubular profile called endosome-to-TGN transport carrier (ETC) (Probable). Can sense membrane curvature and has in vitro vesicle-to-membrane remodeling activity (PubMed:19816406, PubMed:23085988). Involved in retrograde endosome-to-TGN transport of lysosomal enzyme receptors (IGF2R, M6PR and SORT1) and Shiginella dysenteria toxin stxB. Plays a role in targeting ligand-activated EGFR to the lysosomes for degradation after endocytosis from the cell surface and release from the Golgi (PubMed:12198132, PubMed:15498486, PubMed:17550970, PubMed:17101778, PubMed:18088323, PubMed:21040701). Involvement in retromer-independent endocytic trafficking of P2RY1 and lysosomal degradation of protease-activated receptor-1/F2R (PubMed:16407403, PubMed:20070609). Promotes KALRN- and RHOG-dependent but retromer-independent membrane remodeling such as lamellipodium formation; the function is dependent on GEF activity of KALRN (PubMed:20604901). Required for endocytosis of DRD5 upon agonist stimulation but not for basal receptor trafficking (PubMed:23152498).
Sorting nexin-2 (SNX2, UniProt O60749). Involved in several stages of intracellular trafficking. Interacts with membranes containing phosphatidylinositol 3-phosphate (PtdIns(3P)) or phosphatidylinositol 3,5-bisphosphate (PtdIns(3,5)P2) (PubMed:16179610). Acts in part as component of the retromer membrane-deforming SNX-BAR subcomplex (PubMed:17101778). The SNX-BAR retromer mediates retrograde transport of cargo proteins from endosomes to the trans-Golgi network (TGN) and is involved in endosome-to-plasma membrane transport for cargo protein recycling. The SNX-BAR subcomplex functions to deform the donor membrane into a tubular profile called endosome-to-TGN transport carrier (ETC) (Probable). Can sense membrane curvature and has in vitro vesicle-to-membrane remodeling activity (PubMed:23085988). Required for retrograde endosome-to-TGN transport of TGN38 (PubMed:20138391). Promotes KALRN- and RHOG-dependent but retromer-independent membrane remodeling such as lamellipodium formation; the function is dependent on GEF activity of KALRN (PubMed:20604901).
Sorting nexin-4 (SNX4, UniProt O95219). May be involved in several stages of intracellular trafficking. Plays a role in recycling endocytosed transferrin receptor and prevent its degradation.
Transferrin receptor protein 1 (TFRC, UniProt P02786). Cellular uptake of iron occurs via receptor-mediated endocytosis of ligand-occupied transferrin receptor into specialized endosomes. Endosomal acidification leads to iron release. The apotransferrin-receptor complex is then recycled to the cell surface with a return to neutral pH and the concomitant loss of affinity of apotransferrin for its receptor. Transferrin receptor is necessary for development of erythrocytes and the nervous system. A second ligand, the heditary hemochromatosis protein HFE, competes for binding with transferrin for an overlapping C-terminal binding site

Enzyme or complex: SNX complex (SNX1a, SNX2, SNX4, TFRC)